Haecon_GEMv05: Carnitine shuttle (mitochondrial)
Organism: Haemonchus contortus
59 reactions and 2 genes.

- L-carnitine [cytosol] + O-butanoylcarnitine [mitochondria] <=> L-carnitine [mitochondria] + O-butanoylcarnitine [cytosol]. MAR00160, encoded by V3C99_009636. PMID 14598172, 18406340, 6361812, 8132483, 1735445, 1988962, 2351134, 2355017, 7892212.
- L-carnitine [mitochondria] + L-octanoylcarnitine [cytosol] <=> L-carnitine [cytosol] + L-octanoylcarnitine [mitochondria]. MAR00162, encoded by V3C99_009636. PMID 14598172, 18406340, 6361812, 8132483, 1735445, 1988962, 2351134, 2355017, 7892212.
- L-carnitine [cytosol] + O-propanoylcarnitine [mitochondria] <=> L-carnitine [mitochondria] + O-propanoylcarnitine [cytosol]. MAR02596, encoded by V3C99_009636. PMID 14598172, 18406340, 6361812, 8132483, 1735445, 1988962, 2351134, 2355017, 7892212.
- CoA + L-octanoylcarnitine <=> L-carnitine + octanoyl-CoA in the mitochondria. Octanoyl-CoA:L-carnitine O-octanoyltransferase (EC 2.3.1.137), encoded by V3C99_013759. PMID 1735445, 1988962, 2355017, 6361812, 7892212.
- L-carnitine [mitochondria] + O-acetylcarnitine [cytosol] => L-carnitine [cytosol] + O-acetylcarnitine [mitochondria]. MAR02592, encoded by V3C99_009636. PMID 14598172, 18406340, 6361812, 8132483, 1735445, 1988962, 2351134, 2355017, 7892212.
- dodecanoylcarnitine [mitochondria] + L-carnitine [cytosol] <=> dodecanoylcarnitine [cytosol] + L-carnitine [mitochondria]. MAR02603, encoded by V3C99_009636.
- L-carnitine [mitochondria] + malonyl-carnitine [cytosol] => L-carnitine [cytosol] + malonyl-carnitine [mitochondria]. MAR02600, encoded by V3C99_009636. PMID 14598172, 18406340, 6361812, 8132483, 1735445, 1988962, 2351134, 2355017, 7892212.
- L-carnitine [cytosol] + tridecanoylcarnitine [mitochondria] <=> L-carnitine [mitochondria] + tridecanoylcarnitine [cytosol]. MAR02606, encoded by V3C99_009636.
- L-carnitine [cytosol] + tetradecanoylcarnitine [mitochondria] <=> L-carnitine [mitochondria] + tetradecanoylcarnitine [cytosol]. MAR02609, encoded by V3C99_009636.
- L-carnitine [cytosol] + tetradecenoylcarnitine(5) [mitochondria] <=> L-carnitine [mitochondria] + tetradecenoylcarnitine(5) [cytosol]. MAR02612, encoded by V3C99_009636.
- L-carnitine [cytosol] + tetradecenoylcarnitine(7) [mitochondria] <=> L-carnitine [mitochondria] + tetradecenoylcarnitine(7) [cytosol]. MAR02616, encoded by V3C99_009636.
- L-carnitine [cytosol] + tetradecenoylcarnitine(9) [mitochondria] <=> L-carnitine [mitochondria] + tetradecenoylcarnitine(9) [cytosol]. MAR02621, encoded by V3C99_009636.
- L-carnitine [cytosol] + pentadecanoylcarnitine [mitochondria] <=> L-carnitine [mitochondria] + pentadecanoylcarnitine [cytosol]. MAR02624, encoded by V3C99_009636.
- L-carnitine [cytosol] + L-palmitoylcarnitine [mitochondria] <=> L-carnitine [mitochondria] + L-palmitoylcarnitine [cytosol]. MAR02629, encoded by V3C99_009636. PMID 14598172, 18406340, 6361812, 8132483, 1735445, 1988962, 2351134, 2355017, 7892212, 9399886.
- hexadecenoylcarnitine(9) [mitochondria] + L-carnitine [cytosol] <=> hexadecenoylcarnitine(9) [cytosol] + L-carnitine [mitochondria]. MAR02634, encoded by V3C99_009636.
- L-carnitine [cytosol] + palmitoleoyl-carnitine [mitochondria] <=> L-carnitine [mitochondria] + palmitoleoyl-carnitine [cytosol]. MAR02638, encoded by V3C99_009636. PMID 14598172, 18406340, 6361812, 8132483, 1735445, 1988962, 2351134, 2355017, 7892212.
- heptadecanoylcarnitine [mitochondria] + L-carnitine [cytosol] <=> heptadecanoylcarnitine [cytosol] + L-carnitine [mitochondria]. MAR02644, encoded by V3C99_009636.
- heptadecenoylcarnitine(7) [mitochondria] + L-carnitine [cytosol] <=> heptadecenoylcarnitine(7) [cytosol] + L-carnitine [mitochondria]. MAR02649, encoded by V3C99_009636.
- heptadecenoylcarnitine(8) [mitochondria] + L-carnitine [cytosol] <=> heptadecenoylcarnitine(8) [cytosol] + L-carnitine [mitochondria]. MAR02652, encoded by V3C99_009636.
- L-carnitine [cytosol] + stearoylcarnitine [mitochondria] <=> L-carnitine [mitochondria] + stearoylcarnitine [cytosol]. MAR02655, encoded by V3C99_009636.
- L-carnitine [cytosol] + octadecenoylcarnitine(5) [mitochondria] <=> L-carnitine [mitochondria] + octadecenoylcarnitine(5) [cytosol]. MAR02658, encoded by V3C99_009636.
- L-carnitine [cytosol] + octadecenoylcarnitine(7) [mitochondria] <=> L-carnitine [mitochondria] + octadecenoylcarnitine(7) [cytosol]. MAR02661, encoded by V3C99_009636.
- L-carnitine [cytosol] + L-oleoylcarnitine [mitochondria] <=> L-carnitine [mitochondria] + L-oleoylcarnitine [cytosol]. MAR02664, encoded by V3C99_009636. PMID 14598172, 18406340, 6361812, 8132483, 1735445, 1988962, 2351134, 2355017, 7892212.
- (9E)-octadecenoylcarnitine [cytosol] + L-carnitine [mitochondria] <=> (9E)-octadecenoylcarnitine [mitochondria] + L-carnitine [cytosol]. MAR02667, encoded by V3C99_009636.
- L-carnitine [cytosol] + octadecenoylcarnitine(11) [mitochondria] <=> L-carnitine [mitochondria] + octadecenoylcarnitine(11) [cytosol]. MAR02670, encoded by V3C99_009636.
- (6Z,9Z)-octadecadienoylcarnitine [cytosol] + L-carnitine [mitochondria] <=> (6Z,9Z)-octadecadienoylcarnitine [mitochondria] + L-carnitine [cytosol]. MAR02673, encoded by V3C99_009636.
- L-carnitine [cytosol] + nonadecanoylcarnitine [mitochondria] <=> L-carnitine [mitochondria] + nonadecanoylcarnitine [cytosol]. MAR02676, encoded by V3C99_009636.
- eicosanoylcarnitine [mitochondria] + L-carnitine [cytosol] <=> eicosanoylcarnitine [cytosol] + L-carnitine [mitochondria]. MAR02679, encoded by V3C99_009636.
- eicosenoylcarnitine(7) [mitochondria] + L-carnitine [cytosol] <=> eicosenoylcarnitine(7) [cytosol] + L-carnitine [mitochondria]. MAR02682, encoded by V3C99_009636.
- eicosenoylcarnitine(9) [mitochondria] + L-carnitine [cytosol] <=> eicosenoylcarnitine(9) [cytosol] + L-carnitine [mitochondria]. MAR02685, encoded by V3C99_009636.
- eicosenoylcarnitine(11) [mitochondria] + L-carnitine [cytosol] <=> eicosenoylcarnitine(11) [cytosol] + L-carnitine [mitochondria]. MAR02688, encoded by V3C99_009636.
- (8Z,11Z)-eicosadienoylcarnitine [cytosol] + L-carnitine [mitochondria] <=> (8Z,11Z)-eicosadienoylcarnitine [mitochondria] + L-carnitine [cytosol]. MAR02691, encoded by V3C99_009636.
- (5Z,8Z,11Z)-eicosatrienoylcarnitine [cytosol] + L-carnitine [mitochondria] <=> (5Z,8Z,11Z)-eicosatrienoylcarnitine [mitochondria] + L-carnitine [cytosol]. MAR02695, encoded by V3C99_009636.
- heneicosanoylcarnitine [mitochondria] + L-carnitine [cytosol] <=> heneicosanoylcarnitine [cytosol] + L-carnitine [mitochondria]. MAR02700, encoded by V3C99_009636.
- docosanoylcarnitine [mitochondria] + L-carnitine [cytosol] <=> docosanoylcarnitine [cytosol] + L-carnitine [mitochondria]. MAR02703, encoded by V3C99_009636.
- docosenoylcarnitine [mitochondria] + L-carnitine [cytosol] <=> docosenoylcarnitine [cytosol] + L-carnitine [mitochondria]. MAR02706, encoded by V3C99_009636.
- docosenoylcarnitine(11) [mitochondria] + L-carnitine [cytosol] <=> docosenoylcarnitine(11) [cytosol] + L-carnitine [mitochondria]. MAR02709, encoded by V3C99_009636.
- L-carnitine [cytosol] + octadecatrienoylcarnitine [mitochondria] <=> L-carnitine [mitochondria] + octadecatrienoylcarnitine [cytosol]. MAR02712, encoded by V3C99_009636.
- (6Z,9Z,12Z,15Z)-octadecatetraenoylcarnitine [cytosol] + L-carnitine [mitochondria] <=> (6Z,9Z,12Z,15Z)-octadecatetraenoylcarnitine [mitochondria] + L-carnitine [cytosol]. MAR02715, encoded by V3C99_009636.
- (8Z,11Z,14Z,17Z)-eicosatetraenoylcarnitine [cytosol] + L-carnitine [mitochondria] <=> (8Z,11Z,14Z,17Z)-eicosatetraenoylcarnitine [mitochondria] + L-carnitine [cytosol]. MAR02718, encoded by V3C99_009636.
- (5Z,8Z,11Z,14Z,17Z)-eicosapentaenoylcarnitine [cytosol] + L-carnitine [mitochondria] <=> (5Z,8Z,11Z,14Z,17Z)-eicosapentaenoylcarnitine [mitochondria] + L-carnitine [cytosol]. MAR02722, encoded by V3C99_009636.
- (7Z,10Z,13Z,16Z,19Z)-docosapentaenoylcarnitine [cytosol] + L-carnitine [mitochondria] <=> (7Z,10Z,13Z,16Z,19Z)-docosapentaenoylcarnitine [mitochondria] + L-carnitine [cytosol]. MAR02727, encoded by V3C99_009636.
- docosahexaenoylcarnitine [mitochondria] + L-carnitine [cytosol] <=> docosahexaenoylcarnitine [cytosol] + L-carnitine [mitochondria]. MAR02731, encoded by V3C99_009636.
- (11Z,14Z,17Z)-eicosatrienoylcarnitine [cytosol] + L-carnitine [mitochondria] <=> (11Z,14Z,17Z)-eicosatrienoylcarnitine [mitochondria] + L-carnitine [cytosol]. MAR02734, encoded by V3C99_009636.
- 13,16,19-docosatrienoylcarnitine [cytosol] + L-carnitine [mitochondria] <=> 13,16,19-docosatrienoylcarnitine [mitochondria] + L-carnitine [cytosol]. MAR02737, encoded by V3C99_009636.
- 10,13,16,19-docosatetraenoylcarnitine [cytosol] + L-carnitine [mitochondria] <=> 10,13,16,19-docosatetraenoylcarnitine [mitochondria] + L-carnitine [cytosol]. MAR02740, encoded by V3C99_009636.
- L-carnitine [cytosol] + linoleic-carnitine [mitochondria] <=> L-carnitine [mitochondria] + linoleic-carnitine [cytosol]. MAR02744, encoded by V3C99_009636.
- gamma-linolenoylcarnitine [mitochondria] + L-carnitine [cytosol] <=> gamma-linolenoylcarnitine [cytosol] + L-carnitine [mitochondria]. MAR02748, encoded by V3C99_009636.
- eicosatrienoylcarnitine [mitochondria] + L-carnitine [cytosol] <=> eicosatrienoylcarnitine [cytosol] + L-carnitine [mitochondria]. MAR02753, encoded by V3C99_009636.
- arachidonyl-carnitine [mitochondria] + L-carnitine [cytosol] <=> arachidonyl-carnitine [cytosol] + L-carnitine [mitochondria]. MAR02757, encoded by V3C99_009636.
- L-carnitine [cytosol] + ocosatetraenoylcarnitine [mitochondria] <=> L-carnitine [mitochondria] + ocosatetraenoylcarnitine [cytosol]. MAR02760, encoded by V3C99_009636.
- (4Z,7Z,10Z,13Z,16Z)-docosapentaenoylcarnitine [cytosol] + L-carnitine [mitochondria] <=> (4Z,7Z,10Z,13Z,16Z)-docosapentaenoylcarnitine [mitochondria] + L-carnitine [cytosol]. MAR02764, encoded by V3C99_009636.
- eicosadienoylcarnitine [mitochondria] + L-carnitine [cytosol] <=> eicosadienoylcarnitine [cytosol] + L-carnitine [mitochondria]. MAR02769, encoded by V3C99_009636.
- (13Z,16Z)-docosadienoylcarnitine [cytosol] + L-carnitine [mitochondria] <=> (13Z,16Z)-docosadienoylcarnitine [mitochondria] + L-carnitine [cytosol]. MAR02772, encoded by V3C99_009636.
- 10,13,16-docosatrienoylcarnitine [cytosol] + L-carnitine [mitochondria] <=> 10,13,16-docosatrienoylcarnitine [mitochondria] + L-carnitine [cytosol]. MAR02775, encoded by V3C99_009636.
- 4,8-dimethylnonanoylcarnitine [cytosol] + L-carnitine [mitochondria] <=> 4,8-dimethylnonanoylcarnitine [mitochondria] + L-carnitine [cytosol]. MAR03520, no gene assigned.
- 4(R),8-dimethyl-nonanoyl-CoA + L-carnitine <=> 4,8-dimethylnonanoylcarnitine + CoA in the mitochondria. MAR03519, no gene assigned.
- 2,6-dimethylheptanoyl-carnitine [cytosol] + L-carnitine [mitochondria] <=> 2,6-dimethylheptanoyl-carnitine [mitochondria] + L-carnitine [cytosol]. MAR08418, no gene assigned.
- 2(S),6-dimethyl-heptanoyl-CoA + L-carnitine <=> 2,6-dimethylheptanoyl-carnitine + CoA in the mitochondria. MAR08417, no gene assigned.

Genes: V3C99_009636, V3C99_013759